Compound: Halosulfuron-methyl
KEGG compound C18442

## Properties
  Formula: C13H15ClN6O7S
  Exact mass: 434.0411
  Mol weight: 434.81

## Classification
  Pesticides > Pesticides > Herbicides > Sulfonylurea herbicides

## Cross-references
  CAS: 100784-20-1
  PubChem: 124489116
